MNXR135416: hyaluronan synthase

Reaction: UDP [side 1] + beta-D-GlcpNAc-(1->4)-beta-D-GlcpA [side 1] = UDP-N-acetyl-alpha-D-glucosamine [side 1] + UDP-alpha-D-glucuronate [side 2]
Not balanced or not checked. Transport between compartments.
EC numbers: 2.4.1.212 (hyaluronan synthase)

The same reaction in each source database:
- ModelSEED rxn06899: UDP-N-acetylglucosamine [inside] + UDPglucuronate [outside] = UDP [inside] + Hyaluronate [inside]
